Biotin biosynthesis in Staphylococcus aureus (strain N315)

Class: Cofactor biosynthesis

Sub-pathway: biotin from 7,8-diaminononanoate
Step 2 of 2: Biotin synthase, gene bioB (SA2213), UniProt Q7A3R9, EC 2.8.1.6
  (4R,5S)-dethiobiotin + (sulfur carrier)-SH + 2 reduced [2Fe-2S]-[ferredoxin] + 2 S-adenosyl-L-methionine = (sulfur carrier)-H + biotin + 2 5'-deoxyadenosine + 2 L-methionine + 2 oxidized [2Fe-2S]-[ferredoxin] [RHEA:22060]
  Cofactors: [4Fe-4S] cluster, [2Fe-2S] cluster
  Function: Catalyzes the conversion of dethiobiotin (DTB) to biotin by the insertion of a sulfur atom into dethiobiotin via a radical-based mechanism.
  Evidence for the pathway: by sequence model
